TRNA-queuosine biosynthesis in Shigella dysenteriae serotype 1 (strain Sd197)

Class: tRNA modification

Member: S-adenosylmethionine:tRNA ribosyltransferase-isomerase, gene queA (SDY_0329), UniProt Q32JF9, EC 2.4.99.17
  7-aminomethyl-7-carbaguanosine(34) in tRNA + S-adenosyl-L-methionine = epoxyqueuosine(34) in tRNA + adenine + L-methionine + 2 H(+) [RHEA:32155]
  Location: Cytoplasm
  Evidence for the pathway: by sequence model
Member: NADPH-dependent 7-cyano-7-deazaguanine reductase, gene queF (SDY_3011), UniProt Q32CC4, EC 1.7.1.13
  7-aminomethyl-7-carbaguanine + 2 NADP(+) = 7-cyano-7-carbaguanine + 2 NADPH + 3 H(+) [RHEA:13409]
  Location: Cytoplasm
  Evidence for the pathway: by sequence model
Member: Epoxyqueuosine reductase, gene queG (SDY_4425), UniProt Q328E3, EC 1.17.99.6
  epoxyqueuosine(34) in tRNA + AH2 = queuosine(34) in tRNA + A + H2O [RHEA:32159]
  Cofactors: cob(II)alamin, [4Fe-4S] cluster
  Location: Cytoplasm
  Evidence for the pathway: by sequence model
Member: Queuine tRNA-ribosyltransferase, gene tgt (SDY_0328), UniProt Q32JG0, EC 2.4.2.29
  7-aminomethyl-7-carbaguanine + guanosine(34) in tRNA = 7-aminomethyl-7-carbaguanosine(34) in tRNA + guanine [RHEA:24104]
  Cofactors: Zn(2+)
  Function: Catalyzes the base-exchange of a guanine (G) residue with the queuine precursor 7-aminomethyl-7-deazaguanine (PreQ1) at position 34 (anticodon wobble position) in tRNAs with GU(N) anticodons (tRNA-Asp, -Asn, -His and -Tyr). Catalysis occurs through a double-displacement mechanism. The nucleophile active site attacks the C1' of nucleotide 34 to detach the guanine base from the RNA, forming a covalent enzyme-RNA intermediate. The proton acceptor active site deprotonates the incoming PreQ1, allowing a nucleophilic attack on the C1' of the ribose to form the product. After dissociation, two additional enzymatic reactions on the tRNA convert PreQ1 to queuine (Q), resulting in the hypermodified nucleoside queuosine (7-(((4,5-cis-dihydroxy-2-cyclopenten-1-yl)amino)methyl)-7-deazaguanosine).
  Evidence for the pathway: by sequence model
